MNXR182979: Acyl-CoA:methylmalonyl-CoA C-acyltransferase (decarboxylating, oxoacyl- and enoyl-reducing)

Reaction: methylmalonyl-CoA (MNXM1107905) + Acyl-CoA (MNXM729261) + 2 NADPH (MNXM738702) = CO2 (MNXM13) + 2 NADP(+) (MNXM5) + a 2-methyl branched 2,3,4-saturated fatty acyl-CoA (MNXM726989) + CoA (MNXM727276) + H2O (WATER)
Not balanced or not checked.

The same reaction in each source database:
- ModelSEED rxn39490 (Acyl-CoA:methylmalonyl-CoA C-acyltransferase (decarboxylating, oxoacyl- and enoyl-reducing)): 2 NADPH + 3 H+ + Methylmalonyl-CoA + Acyl-CoA = H2O + 2 NADP + CoA + CO2 + Multi-methyl-branched acyl-CoA
